hsa-miR-99a-3p
Organism: Homo sapiens
Identifier: MIMAT0004511

Regulation collected from pathway and interaction resources:
- AR (Androgen receptor) represses transcription of hsa-miR-99a-3p [TransmiR; PMID 23503464]
- ESR1 (Estrogen receptor) induces transcription of hsa-miR-99a-3p [TransmiR; PMID 25388283]
- HOXA10 (Homeobox protein Hox-A10) induces transcription of hsa-miR-99a-3p [TransmiR; PMID 24736844]